Receptor: PCDHA6
Organism: Homo sapiens
Protein name: Protocadherin alpha-6

Ligands in cell-cell communication lists:
PCDHA6 (Protocadherin alpha-6): listed by CellChatDB v2; PCDH signalling; cell-cell contact; PMID 35253643, 32694982
PCDHGB1 (Protocadherin gamma-B1): listed by NicheNet v1; predicted